Organism: Yersinia pseudotuberculosis serotype I (strain IP32953)

Member: Lipoprotein signal peptidase, gene lspA (YPTB0618), UniProt Q66ES3, EC 3.4.23.36
  Release of signal peptides from bacterial membrane prolipoproteins. Hydrolyzes -Xaa-Yaa-Zaa-|-(S,diacylglyceryl)Cys-, in which Xaa is hydrophobic (preferably Leu), and Yaa (Ala or Ser) and Zaa (Gly or Ala) have small, neutral side chains.
  Location: Cell inner membrane; Multi-pass membrane protein
  Function: This protein specifically catalyzes the removal of signal peptides from prolipoproteins.
  Evidence for the pathway: by sequence model

Pathway: lipoprotein biosynthesis (signal peptide cleavage) (protein modification) in Yersinia pseudotuberculosis serotype I (strain IP32953).
